Alanine‐ and B‐alanine aminotransferase
The Arabidopsis thaliana gene annotated by the locus tag At3g08860 encodes alanine aminotransferase. Anutthaman Parthasarathy, et al. Plant Direct. 2019 Sep;3(9):e00171. PMC6750192, F1

Alanine‐ and β‐alanine aminotransferase. (a) Catalysis of alanine aminotransferase (indicated by the yellow arrow). The enzyme utilizes alanine as the amino donor and α‐ketoglutarate as the amino acceptor to synthesize L‐glutamate and pyruvate in one direction. The enzyme utilizes glutamate and pyruvate as the cognate pair in the reverse direction. (b) β‐alanine synthesis from the propionate pathway. β‐Alanine aminotransferase (indicated by the yellow arrow) catalyzes the synthesis of β‐alanine and pyruvate using L‐alanine as the amino donor and malonate semialdehyde as the amino acceptor. The EC numbers of the enzymes shown in brackets correspond to the following enzymes: [6.2.1.17] = propionyl‐CoA synthetase, [1.3.99.3] = acyl‐CoA dehydrogenase, [4.2.1.116] = 3‐hydroxypropionyl‐CoA dehydratase, [3.2.1.4] = 3‐hydroxyisobutyryl‐CoA hydrolase, [1.1.1.59] = 3‐hydroxypropionate dehydrogenase, [2.6.1.18] = β‐alanine:pyruvate aminotransferase, and [2.6.1.2] = alanine aminotransferase. The yellow arrows indicate the reactions catalyzed by β‐alanine and L‐alanine aminotransferase

Candidate Homo sapiens genes, from OCR of the figure and alias matching: MFAP1
